2-Methoxyestradiol
organism not stated, Comparative Toxicogenomics Database, MeSH D000077584

2-Methoxyestradiol results in decreased expression of:
- BCL2 (PMID 16011306)

Interactions in context:
- COMT protein results in increased chemical synthesis of 2-Methoxyestradiol (PMID 15292328, 20600213)
